A compound

Properties:
  Formula: C12H21NO3
  Exact mass: 227.1521
  Mol weight: 227.30

Pathways:
  Quorum sensing (map02024)

Classification:
  Lipids > FA  Fatty acyls > FA08 Fatty amides > FA0803 Fatty acyl homoserine lactones

Name of this compound: N-Octanoyl-L-homoserine lactone
KEGG compound C21199
Also called: C8-HSL; N-[(3S)-Tetrahydro-2-oxo-3-furanyl]octanamide

Cross-references:
  CAS: 147852-84-4
  PubChem: 316933497
  LIPIDMAPS: LMFA08030035
  PDB-CCD: HTF[PDBj]
